IRF9: pathway-derived functional interactions
Reactome functional interaction network. Organism: Homo sapiens.

IRF9 inhibits (-) [inhibition] FOS, TNFSF11.
IRF9 inhibits (-) and is acted on by [activation, inhibition] TNFRSF11A.
IRF9 is acted on by [activation, predicted] IFNAR2.
IRF9 is acted on by [activation] IFNB1.
IRF9 is acted on by [expression control, same complex, shared input] STAT1, STAT2.
IRF9 is acted on by [expression control] ATF3, CTCF, EP300, RAD21, STAT3, USF1.
IRF9 is functionally linked, without direction, to [same complex, shared input] KPNA1, KPNB1.